MNXR129494: acylcarnitine hydrolase

Reaction: (R)-carnitine (MNXM1105737) + H(+) (MNXM1) + octanoate (MNXM750) = O-octanoyl-(R)-carnitine (MNXM730472) + H2O (WATER)
Mass and charge balanced.
Compounds:
- (R)-carnitine (MNXM1105737; chebi:16347), C7H15NO3, charge 0, SMILES C[N+](C)(C)C[C@H](O)CC(=O)[O-]
- H(+) (MNXM1; mnx:PROTON), H, charge 1, SMILES [H+]
- octanoate (MNXM750; chebi:25646), C8H15O2, charge -1, SMILES CCCCCCCC(=O)[O-]
- O-octanoyl-(R)-carnitine (MNXM730472; chebi:18102), C15H29NO4, charge 0, SMILES CCCCCCCC(=O)O[C@H](CC(=O)[O-])C[N+](C)(C)C
- H2O (WATER; mnx:WATER), H2O, charge 0, SMILES [H]O[H]
EC numbers: 3.1.1.28 (acylcarnitine hydrolase)

The same reaction in each source database:
- SABIO-RK 10178: H2O + L-Octanoylcarnitine = L-Carnitine + Octanoate
